Drug: Acemannan (USAN/INN)
KEGG drug D02781
Also called: Carrisyn (TN)

[Efficacy]
- Antiviral, Immunomodulator

[Cross-references]
- CAS: 110042-95-0
- PubChem: 17396939
